MNXR198396: sphingoid base N-palmitoyltransferase

Reaction: hexadecanoyl-CoA + a sphingoid base = CoA + an N-hexadecanoyl-sphingoid base
Not balanced or not checked.
Compounds:
- hexadecanoyl-CoA (MNXM1106160; chebi:57379), C37H62N7O17P3S, charge -4, SMILES CCCCCCCCCCCCCCCC(=O)SCCNC(=O)CCNC(=O)[C@H](O)C(C)(C)COP(=O)([O-])OP(=O)([O-])OC[C@H]1O[C@@H](N2C=NC3=C2N=CN=C3N)[C@H](O)[C@@H]1OP(=O)([O-])[O-]
- a sphingoid base (MNXM1364422; chebi:84410), C3H9NO2*, charge 1, SMILES [*][C@@H](O)[C@@H]([NH3+])CO
- CoA (MNXM727276; chebi:57287), C21H32N7O16P3S, charge -4, SMILES CC(C)(COP(=O)([O-])OP(=O)([O-])OC[C@H]1O[C@@H](N2C=NC3=C2N=CN=C3N)[C@H](O)[C@@H]1OP(=O)([O-])[O-])[C@@H](O)C(=O)NCCC(=O)NCCS
- an N-hexadecanoyl-sphingoid base (MNXM743320; chebi:144703), C19H38NO3*, charge 0, SMILES [*][C@@H](O)[C@H](CO)NC(=O)CCCCCCCCCCCCCCC
EC numbers: 2.3.1.291 (sphingoid base N-palmitoyltransferase)

The same reaction in each source database:
- Rhea 61472: a sphingoid base + hexadecanoyl-CoA = an N-hexadecanoyl-sphingoid base + CoA + H(+)
